DNA topoisomerase 3 (topB, b1763, UniProt P14294)

Organism: Escherichia coli K-12 MG1655
EC: 5.6.2.1
General function: DNA topological change
Specific function: Releases the supercoiling and torsional tension of DNA, which is introduced during the DNA replication and transcription, by transiently cleaving and rejoining one strand of the DNA duplex. Introduces a single-strand break via transesterification at a target site in duplex DNA. The scissile phosphodiester is attacked by the catalytic tyrosine of the enzyme, resulting in the formation of a DNA-(5'-phosphotyrosyl)-enzyme intermediate and the expulsion of a 3'-OH DNA strand. The free DNA strand then undergoes passage around the unbroken strand, thus removing DNA supercoils. Finally, in the religation step, the DNA 3'-OH attacks the covalent intermediate to expel the active-site tyrosine and restore the DNA phosphodiester backbone. TOP3 is a potent decatenase.

Gene Ontology:
Function: chromosome separation; DNA binding; DNA recombination; DNA topoisomerase type I activity; DNA topological change; magnesium ion binding